2-amino-3,8-dimethylimidazo(4,5-f)quinoxaline
Rattus norvegicus, Comparative Toxicogenomics Database, MeSH C036990

2-amino-3,8-dimethylimidazo(4,5-f)quinoxaline results in increased mutagenesis of gene:
- Hprt1 (PMID 12467141)
- Hras (PMID 2009133)
- Kras (PMID 18271921)
- Tp53 (PMID 8844820)

2-amino-3,8-dimethylimidazo(4,5-f)quinoxaline results in increased expression of mRNA:
- Cyp1a2 (PMID 12079509)
- Cyp2c11 (PMID 14965361)

2-amino-3,8-dimethylimidazo(4,5-f)quinoxaline results in increased expression of protein:
- Cyp1a2 (PMID 12079509)

Interactions in context:
- [2-amino-3,8-dimethylimidazo(4,5-f)quinoxaline co-treated with alpha-naphthoflavone] results in increased expression of CYP1A2 protein (PMID 20448087)
- [2-amino-3,8-dimethylimidazo(4,5-f)quinoxaline co-treated with beta-Naphthoflavone] results in increased expression of CYP1A2 protein (PMID 20448087)
- [2-amino-3,8-dimethylimidazo(4,5-f)quinoxaline co-treated with Carbon Tetrachloride] results in increased expression of CYP1A2 mRNA (PMID 20930465)
- 2-amino-3,8-dimethylimidazo(4,5-f)quinoxaline promotes the reaction [Carbon Tetrachloride results in decreased expression of CYP1A2 protein] (PMID 20930465)
- CYP1A2 affects the oxidation of 2-amino-3,8-dimethylimidazo(4,5-f)quinoxaline (PMID 10503887)
- LTF protein inhibits the reaction [2-amino-3,8-dimethylimidazo(4,5-f)quinoxaline results in increased expression of CYP1A2 mRNA] (PMID 12079509)
- LTF protein inhibits the reaction [2-amino-3,8-dimethylimidazo(4,5-f)quinoxaline results in increased expression of CYP1A2 protein] (PMID 12079509)
- CYP2A3 protein results in increased metabolism of and results in increased activity of 2-amino-3,8-dimethylimidazo(4,5-f)quinoxaline (PMID 8403195)
- NAT2 protein results in increased acetylation of 2-amino-3,8-dimethylimidazo(4,5-f)quinoxaline (PMID 19666988)
- NAT2 protein results in increased susceptibility to 2-amino-3,8-dimethylimidazo(4,5-f)quinoxaline (PMID 19666988)
